Hypothetical model of ChREBP and FXR interaction
O-GlcNAcylation Links ChREBP and FXR to Glucose-Sensing. Fadila Benhamed, et al. Front Endocrinol (Lausanne). 2014;5:230. PMC4292737, Figure 2

Hypothetical model of ChREBP and FXR interaction. In response to high glucose concentrations, the hexosamine biosynthesis (HBP) pathway is activated leading to UDP-GlcNAc production. ChREBP and FXR are in turn O-GlcNAcylated through direct binding with the OGT enzyme. O-GlcNAcylation of ChREBP and FXR may represent an important feature of their interaction. The physiological or pathophysiological consequences of such a modification remains, however, unknown.

Possible Homo sapiens genes, matched automatically to the figure's text: OGT, NR1H4, MLXIPL
